Transcription factor: Hey2 (hairy/enhancer-of-split related with YRPW motif 2)
Species: Mus musculus
Database: TRRUST v2
Content: regulatory links found by sentence-based text mining and checked by hand

Repressed targets (4):
- Gata4 (GATA binding protein 4): PMID 16199874, 16603706
- Gata6 (GATA binding protein 6): PMID 16199874
- Mmp10 (matrix metallopeptidase 10): PMID 22079635
- Nppa (natriuretic peptide type A): PMID 16199874, 16603706
